Working model for rotavirus cell entry into MA104 cells
Rotavirus Entry: a Deep Journey into the Cell with Several Exits. Carlos F. Arias, et al. J Virol. 2015 Jan 15;89(2):890-893. PMC4300671, FIG 1

Working model for rotavirus cell entry into MA104 cells. (a) RVs attach to the cell surface through different glycans, depending on the virus strain. After initial binding, the virus interacts with several coreceptors concentrated at lipid rafts. All known coreceptors are represented as a single blue Y symbol. (b) RVs are internalized into cells by clathrin-dependent or -independent endocytic pathways, depending on the virus strain. (c) Regardless of the endocytic pathway used, all RV strains reach EEs in a process that depends on RAB5, EEA1, and probably on HRS and the vacuolar ATPase (v-ATPase) (). (d) At the EE, the virus probably begins to be internalized into the endosomal lumen through the action of VPS4A. (e) EEs progress to MEs, with a progressive decrease in pH and intraendosomal calcium concentration through the function of the v-ATPase; during this process the formation of ILVs increases. (f) E-P rotaviruses RRV and SA11-4S reach the cytoplasm from MEs. (g) GTPase Rab7 participates in the formation of LE compartments; ILVs increase in number. (h) The stability and function of LEs depend on the arrival of cellular factors (e.g., cathepsins) from the trans-Golgi network, traffic that is mediated by M6PRs, and the GTPase Rab9, among other factors. (i) L-P RV strains reach late endosomes. RV nar3's exit from LEs requires the function of Rab9. (j) RV strains UK, Wa, WI61, DS-1, and YM require, in addition to Rab9, the function of the CD-M6PR and the activity of cathepsins to productively infect cells. (f, i, j) The cytosolic double-layered particles begin transcribing the RV genome to continue the replication cycle of the virus. The different colors of the viruses represent those strains that exit from MEs (orange) or from LEs that do not require cathepsins (blue) or form LEs, but do require the activity of CD-M6PR and cathepsins (green). HBGA, human histo-blood group antigen; LBPA, lysobisphosphatidic acid.

Possible Homo sapiens genes, matched automatically to the figure's text: ACTN4, CDC42, RHOA, EEA1, M6PR
